DNA ligase 1 (LIG1, UniProt P18858)

Organism: Homo sapiens
EC: 6.5.1.1

Function:
DNA ligase that seals nicks in double-stranded DNA during DNA replication, DNA recombination and DNA repair.